dihydrocapsaicin
Homo sapiens, Comparative Toxicogenomics Database, MeSH C012906

Dihydrocapsaicin results in increased expression of protein:
- ATF4, CDKN1A, ERN1, HSPA5 (PMID 19139269)
- CAT, MAP1LC3A (PMID 18818525)

Dihydrocapsaicin results in decreased activity of protein:
- CYP1A2, CYP2C19, CYP2C9, CYP2D6 (PMID 22375877)

Dihydrocapsaicin results in increased activity of protein:
- CASP3 (PMID 18818525)
- CASP7 (PMID 19139269)

Dihydrocapsaicin results in increased phosphorylation of protein:
- EIF2S1, TP53 (PMID 19139269)

Interactions in context:
- 3-methyladenine promotes the reaction [dihydrocapsaicin results in increased activity of CASP3 protein] (PMID 19139269)
- benzyloxycarbonyl-valyl-alanyl-aspartic acid inhibits the reaction [3-methyladenine promotes the reaction [dihydrocapsaicin results in increased activity of CASP3 protein]] (PMID 19139269)
- benzyloxycarbonyl-valyl-alanyl-aspartic acid inhibits the reaction [dihydrocapsaicin promotes the reaction [3-methyladenine results in increased activity of CASP3 protein]] (PMID 19139269)
- benzyloxycarbonyl-valyl-alanyl-aspartic acid inhibits the reaction [dihydrocapsaicin results in increased activity of CASP3 protein] (PMID 19139269)
- dihydrocapsaicin promotes the reaction [3-methyladenine results in increased activity of CASP3 protein] (PMID 19139269)
- dihydrocapsaicin results in increased cleavage of and results in increased activity of CASP4 protein (PMID 19139269)
- CAT protein affects the reaction [dihydrocapsaicin results in decreased abundance of Reactive Oxygen Species] (PMID 18818525)
- CAT protein affects the reaction [dihydrocapsaicin results in increased expression of MAP1LC3A protein] (PMID 18818525)
- [dihydrocapsaicin results in decreased expression of CAT protein] which results in increased abundance of Reactive Oxygen Species (PMID 20417273)
- [dihydrocapsaicin results in increased expression of CAT protein] which results in decreased abundance of Reactive Oxygen Species (PMID 20417273)
- dihydrocapsaicin results in increased expression of and results in increased activity of DDIT3 protein (PMID 19139269)
- pyrazolanthrone inhibits the reaction [dihydrocapsaicin results in increased expression of DDIT3 protein] (PMID 19139269)
- pyrazolanthrone inhibits the reaction [dihydrocapsaicin results in increased expression of ERN1 protein] (PMID 19139269)
- Amitrole inhibits the reaction [dihydrocapsaicin results in increased expression of MAP1LC3A protein] (PMID 18818525)
- benzyloxycarbonyl-valyl-alanyl-aspartyl-fluoromethane promotes the reaction [dihydrocapsaicin results in increased expression of MAP1LC3A protein] (PMID 18818525)
- dihydrocapsaicin results in increased phosphorylation of and results in increased activity of MAPK1 protein (PMID 19139269)
- dihydrocapsaicin results in increased phosphorylation of and results in increased activity of MAPK3 protein (PMID 19139269)

Effects on cell and tissue processes:
- BCL2 protein inhibits the reaction [dihydrocapsaicin results in increased apoptotic process], in B-Lymphocytes, Cell Line (PMID 8891335)
- BCL2 protein inhibits the reaction [dihydrocapsaicin results in increased apoptotic process], in Myeloid Cells, Cell Line (PMID 8891335)
- Cyclosporine inhibits the reaction [dihydrocapsaicin results in increased apoptotic process], in B-Lymphocytes, Cell Line (PMID 8891335)
- dihydrocapsaicin results in increased apoptotic process, in Lung, Cell Line, Tumor (PMID 20417273)
- dihydrocapsaicin results in increased apoptotic process, in B-Lymphocytes, Cell Line (PMID 8891335)
- Tacrolimus inhibits the reaction [dihydrocapsaicin results in increased apoptotic process], in B-Lymphocytes, Cell Line (PMID 8891335)
- [dihydrocapsaicin results in decreased expression of CAT protein] which results in decreased autophagy, in Lung, Cell Line, Tumor (PMID 20417273)
- [dihydrocapsaicin results in increased expression of CAT protein] which results in increased autophagy, in Lung, Cell Line, Tumor (PMID 20417273)
- Sirolimus inhibits the reaction [dihydrocapsaicin results in increased cell death], in Lung, Cell Line (PMID 20417273)
